Reaction: Salmochelin-S2 (MNXM146229) [side 1] = Salmochelin-S2 (MNXM146229) [side 2]
Mass and charge balanced. Transport between compartments.
Compounds:
- Salmochelin-S2 (MNXM146229; biggM:salchs2)

The same reaction in each source database:
- BiGG: Salmochelin-S2 [model boundary] = Salmochelin-S2 [extracellular]
- BiGG: Salmochelin-S2 [extracellular] = Salmochelin-S2 [periplasm]

Names: Salmochelin-S2 Exchange; Salmochelin s2 secretion

Source identifiers: BiGG EX_salchs2_e, BiGG SALCHS2tex
MetaNetX MNXR104251
